glycolysis IV (part 2 of 2)

Organisms with evidence: Glycine max, Populus trichocarpa, Zea mays, Arabidopsis thaliana, Brassica napus, Brassica nigra, Hevea brasiliensis, Musa acuminata, Pisum sativum, Ricinus communis, Secale cereale, Solanum tuberosum, Spinacia oleracea, Triticum aestivum, Vigna radiata, Zea mays
Source: PlantCyc 17.0

Steps (part 2 of 2):
6. 3-phospho-D-glyceroyl phosphate + ADP <=> 3-phospho-D-glycerate + ATP (EC 2.7.2.3; PHOSGLYPHOS-RXN)
   enzyme: 3-phosphoglycerate kinase [Spinacia oleracea], gene not recorded; inhibited by ATP. Note: A protein with 3-phoshoglycerate kinase activity was purified from a crude extract of spinach (Spinacea oleracea L.). In fact two isoforms of the protein were identified through this procedure: one is chloroplastic (this protein), the other cytosolic (see cytosolic 3-phosphoglycerate kinase). The chloroplastic protein was also purified from isolated chloroplasts, allowing the exact determination of the identity of each crude extract-purified isoform. The chloroplastic protein has a molecular weight of 39 kDa by size exclusion chromatography (41 kDa on SDS-PAGE). The protein is monomeric. Its pH optimum is at 7.5 with a strong drop of activity at higher and lower pH values.
   enzyme: 3-phosphoglycerate kinase [Spinacia oleracea], gene not recorded; inhibited by ATP. Note: A protein with 3-phoshoglycerate kinase activity was purified from a crude extract of spinach (Spinacea oleracea L.). In fact two isoforms of the protein were identified through this procedure: one is cytosolic (this protein), the other chloroplastic (see plastidic 3-phosphoglycerate kinase). The chloroplastic protein was also purified from isolated chloroplasts, allowing the exact determination of the identity of each crude extract-purified isoform. The cytosolic protein has a molecular weight of 39 kDa by size exclusion chromatography (40.7 kDa on SDS-PAGE). The protein is monomeric. Its pH optimum is at 7.5 with a strong drop of activity at higher and lower pH values.
7. D-glyceraldehyde 3-phosphate + NADP+ + H2O => 2 H+ + 3-phospho-D-glycerate + NADPH (EC 1.2.1.9; 1.2.1.9-RXN)
   enzyme: glyceraldehyde 3-phosphate dehydrogenase [Arabidopsis thaliana], encoded by NP-GAPDH (AT2G24270); evidence: PMID 16927206. Note: An Arabidopsis thaliana mutant containing a T-DNA insertion in the NP-GAPDH gene was confirmed to be defective in non-phosphorylating glyceraldehydes 3-phosphate dehydrogenase activity by enzymatic assay. Incidentally, in this mutant line, it was shown that the activity of the phosphorylating glyceraldehydes 3-phosphate dehydrogenase (presumably encoded by the Arabidopsis gene AT3G04120) was increased, possibly to compensate for the absence of the non-phosphorylating enzyme.
   enzyme: NADP-dependent glyceraldehyde-3-phosphate dehydrogenase [Triticum aestivum], gene not recorded; evidence: PMID 12387887. Note: This enzyme was partially purified from both leaves and endosperm of wheat and the gene encoding the purified protein was cloned. The enzyme is thought to be homotetrameric and to be phosphorylated, presumably in a light-dependent manner. The phosphorylation was also shown to be tissue-dependent. Partially purified proteins catalyze the irreversible oxidation of glyceraldehyde-3-phosphate into 3-phosphoglycerate coupled to NADP+.
   follows step 4
8. 3-phospho-D-glycerate <=> 2-phospho-D-glycerate (EC 5.4.2.12; 3PGAREARR-RXN)
   enzyme: phosphoglycerate mutase [Zea mays], encoded by PGAM-i; evidence: PMID 2480892. Note: The phosphoglycerate mutase isolated from maize was shown to catalyze the interconversion of glycerate-3-phosphate and glycerate-2-phosphate in a 2,3-biphosphoglycerate-independent fashion. Unlike yeast and human phosphoglycerate mutases which appear to be tetrameric, the maize isomer is monomeric.
   enzyme: phosphoglycerate mutase [Ricinus communis], gene not recorded; located in plastid; evidence: PMID 3004361. Note: Two enzymes with phosphoglycomutase activity were isolated from the endosperm of Ricinus communis (Castor oil plants) seeds harvested 30 to 40 days after anthesis; one plastidic, the other cytosolic. The plastidic protein (this protein) was purified to a specific activity of 83.8 μmol.min^-1.mgprotein-1. The purified enzyme could be kept at -20°C in 10 mM K-phosphate containing 20-25% glycerol for at least one month without any loss of activity. However, at pH values lower than 6.8, activity decreases rapidly, and at pH 5.5 the enzyme is completely inactivated after 8h at 4°C. By contrast, when the enzyme is kept at pH 11.0 for 24h at 4°C, only 15% of activity is lost. A 50% decrease in activity was determined after 50 min at 50°C and 8 min at 60°C (the enzyme was not protected from inactivation by 3-phospho-D-glycerate, 2-phospho-D-glycerate, 2,3-diphospho-D-glycerate or phosphate). A variety of metabolic effectors (listed in ) were tested to determine their influence on the enzyme activity. None of them had any effect on the enzyme. Moreover, no divalent cations were required for activity.
   enzyme: phosphoglycerate mutase [Ricinus communis], gene not recorded; evidence: PMID 3004361. Note: Two enzymes with phosphoglycomutase activity were isolated from the endosperm of Ricinus communis (Castor oil plants) seeds harvested 30 to 40 days after anthesis; one plastidic, the other cytosolic. The cytosolic protein (this protein) was partially purified to a specific activity of 622.5 μmol.min^-1.mgprotein-1. The purified enzyme could be kept at -20°C in 10 mM K-phosphate containing 20-25% glycerol for at least one month without any loss of activity. However, at pH values lower than 6.8, activity decreases rapidly, and at pH 5.5 the enzyme is completely inactivated after 8h at 4°C. By contrast, when the enzyme is kept at pH 11.0 for 24h at 4°C, only 15% of activity is lost. A 50% decrease in activity was determined after 125 min at 50°C and 25 min at 60°C (the enzyme was not protected from inactivation by 3-phospho-D-glycerate, 2-phospho-D-glycerate, 2,3-diphospho-D-glycerate or phosphate). A variety of metabolic effectors (listed in ) were tested to determine their influence on the enzyme activity. None of them had any effect on the enzyme. Moreover, no divalent cations were required for activity.
   follows step 6
9. 2-phospho-D-glycerate <=> phosphoenolpyruvate + H2O (EC 4.2.1.11; 2PGADEHYDRAT-RXN)
   enzyme: enolase [Arabidopsis thaliana], encoded by AT2G36530; evidence: PMID 12032082. Note: An Arabidopsis thaliana mutant (los2) was characterized, which exhibits a wilting phenotype under cold and light growth conditions (no phenotype was observed under dark cold or normal growth conditions). The point mutation was identified in the LOS gene which was predicted to encode a protein with enolase (phosphopyruvate hydratase) activity. The gene was heterologously expressed in E. coli where its function was confirmed. Expression of the los2 mutant gene produced a protein with a significantly reduced activity at 22°C. Tissue extracts of the mutant Arabidopsis plants also had a significantly lower enolase activity at 22°C.
   enzyme: enolase [Ricinus communis], gene not recorded; activated by Mg2+; inhibited by 2-phosphoglycolate (competitive), pyrophosphate (competitive), Ni2+ (competitive), fluoride, Ca2+ (noncompetitive); evidence: PMID 6486806. Note: Enolases catalyze the freely reversible interconversion between 2-phosphoglycerate (2PGA) and phosphoenolpyruvate (PEP). This enolase has an absolute requirement for divalent metal ions (Mg2+ displaying the highest activity increase; Km value of 1.4 mM). Another enolase was isolated from spinach chloroplasts. Both enolases share identical pH optima of 7.5 in the direction of PEP formation but have distinct optima for the reverse reaction of 2PGA formation: 7.8 for the cytosolic isozyme and 6.0 for the plastidic isozyme. A Ki value of 0.4 mM was determined for the competitive inhibitor 2-phosphoglycolate.
   enzyme: enolase [Hevea brasiliensis], encoded by ENO1; evidence: PMID 11106410. Note: A gene encoding a protein with enolase activity was isolated from fresh latex of Hevea brasiliensis (rubber tree clone RRIM 600) using degenerate primers designed using conserved regions of several plant enolases. The gene was recombinantly expressed in E. coli. The recombinant protein was purified and assessed for activity, which was shown to be that of an enolase with a specific activity of 22 U.mg^-1 protein. It was shown that this protein has allergenic properties: 14.5% of patients with a latex allergy possessed IgEs binding to the enolase.
   enzyme: phosphopyruvate hydratase [Arabidopsis thaliana], encoded by AT1G74030; located in plastid
   enzyme: enolase [Ricinus communis], gene not recorded; activated by Mg2+; inhibited by pyrophosphate (competitive), Ca2+ (competitive), fluoride, Ni2+ (competitive), 2-phosphoglycolate (competitive); evidence: PMID 6486806. Note: Enolases catalyze the freely reversible interconversion between 2-phosphoglycerate (2PGA) and phosphoenolpyruvate (PEP). This enolase has an absolute requirement for divalent metal ions (Mg2+ displaying the highest activity increase; Km value of 1.4 mM). Another enolase was isolated from spinach cytosol. Both enolases share identical pH optima of 7.5 in the direction of PEP formation but have distinct optima for the reverse reaction of 2PGA formation: 6.0 for the plastidic isozyme and 7.8 for the cytosolic isozyme. A Ki value of 0.8 mM was determined for the competitive inhibitor 2-phosphoglycolate. Although the enzyme is able to work in a reversible fashion, the acidic pH optimum in the reverse direction (PEP formation) and the relatively high PEP Km would combine to render the plastid enolase effectively irreversible in vivo, perhaps contributing to the unidirectionality of the carbon flow.
10. H+ + phosphoenolpyruvate + ADP => pyruvate + ATP (EC 2.7.1.40; PEPDEPHOS-RXN)
   enzyme: pyruvate kinase [Brassica napus], gene not recorded; activated by D-gluconate 6-phosphate (allosteric); inhibited by oxalate, 2-oxoglutarate, citrate; located in plastid; evidence: PMID 11913971. Note: Pyruvate kinase is an important regulatory enzyme of glycolysis that catalyzes the irreversible phosphorylation of ADP at the expense of phosphoenolpyruvate (PEP), yielding pyruvate and ATP. Although pyruvate kinase is located in the cytosol of eukaryotic cells, it is also known to exist in the plastids of vascular plants and green algae. In plants, pyruvate kinase is thought to be a primary regulator of glycotytic flux to pyruvate. The plastidic (leucoplast) pyruvate kinase purified from Brassica napus has a specific activity of 28 μmol PEP utilized/min/mg protein. This heterohexameric (α and β subunits) protein has the interesting kinetic feature of being activated by 6-P gluconate, the product of the first committed step of the oxidative pentose-P pathway, an essential generator of reducing power (NADPH).
   enzyme: pyruvate kinase [Brassica napus], gene not recorded; activated by L-aspartate (allosteric); inhibited by rutin, L-glutamate (allosteric), quercetin, oxalate; evidence: PMID 10880971. Note: Pyruvate kinase is an important regulatory enzyme of glycolysis that catalyzes the irreversible phosphorylation of ADP at the expense of phosphoenolpyruvate (PEP), yielding pyruvate and ATP. Although pyruvate kinase is located in the cytosol of eukaryotic cells, it is also known to exist in the plastids of vascular plants and green algae. In plants, pyruvate kinase is thought to be a primary regulator of glycotytic flux to pyruvate. The cytosolic pyruvate kinase (PKc) purified from Brassica napus has a specific activity of 51 μmol PEP utilized/min/mg protein. This homotetrameric protein exhibits a broad pH profile centered at about 6.8 although increased catalytic efficiency for PEP and inhibitor sensitivity is reported at pH 7.4. It also displays an absolute dependence for both K+ and Mg2+ and a nonabsolute specificity for ADP, with good use of alternative purine and pyrimidine nucleotide diphosphates (particularly UDP). Notably, L-glutamate is an effective inhibitor whilst L-aspartate acts as activator for PKc. Oxalate, which shares a close structural similarity with the enolate form of pyruvate, was also shown to act as potent inhibitor of PKc.
   enzyme: pyruvate kinase [Brassica rapa], gene not recorded; activated by L-aspartate, CMP (allosteric), UDP (allosteric), GDP, L-tryptophan, 3-phospho-D-glycerate, GMP, AMP, phosphate; inhibited by ATP (noncompetitive), Ca2+, ATP (competitive), Ni2+, oxalate (competitive), oxalate (noncompetitive), citrate, fumarate; located in leucoplast; evidence: PMID 10412228. Note: An enzyme with plastidic pyruvate kinase activity was isolated from leucoplast of developing seeds of Brassica rapa. The enzyme has a molecular mass of 266 kDa, comparable to that of the enzyme isolated from germinating Ricinus communis endosperm. Although the enzyme is most probably a complex, its exact structure was not determined. The enzyme was shown to have a strict requirement for both the divalent ion Mg2+ and the univalent ion K+. No possible substitutes were identified. The enzyme has a broad optimum pH spectrum between 6.8-7.8. ATP and oxalate were two strong inhibitors which are both competitive with respect to PEP and non-competitive with respect to ADP. A number of other inhibitors as well as activators were identified in this study.
   enzyme: pyruvate kinase [Arabidopsis thaliana], encoded by AT1G32440; located in chloroplast stroma; evidence: PMID 17557808, 17892448. Note: The Arabidopsis genome has 14 predicted pyruvate kinase genes. Three were experimentally shown located in the chloroplast and have pyruvate enzyme activities. One encodes the alpha subunit (PKp1, or PKp-alpha), two for the beta subunit (PKp2 and PKp3, or PKp-beta1 and PKp-beta2, respectively). The native enzyme is a hetero-octamer, in a composition of 4alpha4beta. Both alpha and beta subunits are required for enzyme activity. The alphabeta1 composition is more active. Its Vmax is 2-fold higher than that of the alphabeta2 enzyme. The alphabeta1 enzyme also has a lower Km for PEP and ADP, lower sensitivity to activator and inhibitor, and ability to use other NDPs more efficiently. The alphabeta2 enzyme is less active and more susceptible to metabolite-state regulation. It is not clear of what special roles the alphabeta2 enzyme plays.
   enzyme: pyruvate kinase [Musa acuminata], gene not recorded; inhibited by L-glutamate (allosteric), ATP (allosteric), β-D-fructofuranose 1,6-bisphosphate; evidence: PMID 11104698. Note: An enzyme with cytosolic pyruvate kinase activity was isolated from the pulp of peeled banana (Musa acuminata) fruits. The enzyme was purified 543-fold to a final specific activity of 59.7 units/mg. The purified enzyme is relatively heat-stable because it retained 92% of its activity following 5 min of inculation at 55°C. The protein cross-reacts strongly to antibodies raised against the Brassica napus PKc enzyme whereas no cross-reaction is observed using Ricinus communis PKp-raised antibodies. The enzyme display a broad profile of optimum pH centered around 6.9. Moreover, it shows an absolute requirement for both a univalent and a divalent cation such as the K+/Mg2+ or NH4+/Mn2+ pairs (although the latter pair has a lower catalytic efficiency than with the former). Unlike Ricinus communis PKc, this enzyme did not show any substrate inhibition by ADP. A large number of potential inhibitors were assayed at both pH 6.9 and 7.5. L-Glutamate and MgATP were the two most effective inhibitors. Fructose 1,6-bisphosphate also led to a relative decrease in activity. Note: Although this enzyme is referred to as 'cytosolic' by the authors, this statement was not experimentally verified in the publication other than through recognition by antibodies raised against the plastidic or cytosolic pyruvate kinases of other plant species. An enzyme with cytosolic pyruvate kinase activity was isolated from the pulp of peeled banana (Musa acuminata) fruits. The enzyme was purified 543-fold to a final specific activity of 59.7 units/mg. The purified enzyme is relatively heat-stable because it retained 92% of its activity following 5 min of inculation at 55°C. The protein cross-reacts strongly to antibodies raised against the Brassica napus PKc enzyme whereas no cross-reaction is observed using Ricinus communis PKp-raised antibodies. The enzyme display a broad profile of optimum pH centered around 6.9. Moreover, it shows an absolute requirement for both a univalent and a divalent cation such as the K+/Mg2+ or NH4+/Mn2+ pairs (although the latter pair has a lower catalytic efficiency than with the former). Unlike Ricinus communis PKc, this enzyme did not show any substrate inhibition by ADP. A large number of potential inhibitors were assayed at both pH 6.9 and 7.5. L-Glutamate and MgATP were the two most effective inhibitors. Fructose 1,6-bisphosphate also led to a relative decrease in activity. Note: Although this enzyme is referred to as 'cytosolic' by the authors, this statement was not experimentally verified in the publication other than through recognition by antibodies raised against the plastidic or cytosolic pyruvate kinases of other plant species. An enzyme with cytosolic pyruvate kinase activity was isolated from the pulp of peeled banana (Musa acuminata) fruits. The enzyme was purified 543-fold to a final specific activity of 59.7 units/mg. The purified enzyme is relatively heat-stable because it retained 92% of its activity following 5 min of inculation at 55°C. The protein cross-reacts strongly to antibodies raised against the Brassica napus PKc enzyme whereas no cross-reaction is observed using Ricinus communis PKp-raised antibodies. The enzyme display a broad profile of optimum pH centered around 6.9. Moreover, it shows an absolute requirement for both a univalent and a divalent cation such as the K+/Mg2+ or NH4+/Mn2+ pairs (although the latter pair has a lower catalytic efficiency than with the former). Unlike Ricinus communis PKc, this enzyme did not show any substrate inhibition by ADP. A large number of potential inhibitors were assayed at both pH 6.9 and 7.5. L-Glutamate and MgATP were the two most effective inhibitors. Fructose 1,6-bisphosphate also led to a relative decrease in activity. Note: Although this enzyme is referred to as 'cytosolic' by the authors, this statement was not experimentally verified in the publication other than through recognition by antibodies raised against the plastidic or cytosolic pyruvate kinases of other plant species.
   enzyme: pyruvate kinase [Arabidopsis thaliana], gene not recorded; located in chloroplast stroma; evidence: PMID 17892448, 17557808. Note: The Arabidopsis genome has 14 predicted pyruvate kinase genes. Three were experimentally shown located in the chloroplast and have pyruvate enzyme activities. One encodes the alpha subunit (PKp1, or PKp-alpha), two for the beta subunit (PKp2 and PKp3, or PKp-beta1 and PKp-beta2, respectively). The native enzyme is a hetero-octamer, in a composition of 4alpha4beta. Both alpha and beta subunits are required for enzyme activity. The alphabeta1 composition is more active. Its Vmax is 2-fold higher than that of the alphabeta2 enzyme. The alphabeta1 enzyme also has a lower Km for PEP and ADP, lower sensitivity to activator and inhibitor, and ability to use other NDPs more efficiently. The alphabeta2 enzyme is less active and more susceptible to metabolite-state regulation. It is not clear of what special roles the alphabeta2 enzyme plays.

Genes (18): AT4G32840, AT5G56630, AT5G61580, AT4G26270, AT4G29220, AT3G55440, AT2G21170, GapCp-1, GapCp1, GapCp-2, AT3G26650, GAPC, NP-GAPDH, PGAM-i, AT2G36530, ENO1, AT1G74030, AT1G32440
